Organism: Homo sapiens
Source: HumanCyc (gene list; steps from MetaCyc)

Reaction steps:
1. L-leucine + 2-oxoglutarate <=> L-glutamate + 4-methyl-2-oxopentanoate (EC 2.6.1.6, 2.6.1.42)
2. 4-methyl-2-oxopentanoate + coenzyme A + NAD+ => isovaleryl-CoA + CO2 + NADH (EC 1.2.1.25)
   enzyme: 4-methyl-2-oxopentanoate dehydrogenase, encoded by BCKDHB + BCKDHA + DBT + DLD
3. isovaleryl-CoA + an oxidized electron-transfer flavoprotein + H+ => 3-methylcrotonyl-CoA + a reduced electron-transfer flavoprotein (EC 1.3.8.4)
4. 3-methylcrotonyl-CoA + hydrogen carbonate + ATP => 3-methylglutaconyl-CoA + ADP + phosphate + H+ (EC 6.4.1.4)
   enzyme: 3-methylcrotonyl-CoA carboxylase, encoded by MCCC2 + MCCC1; cofactors: biotin; located in mitochondrion, cytoplasm
5. H2O + 3-methylglutaconyl-CoA => (S)-3-hydroxy-3-methylglutaryl-CoA (EC 4.2.1.18)
   enzyme: methylglutaconyl-CoA hydratase, mitochondrial, encoded by AUH
6. (S)-3-hydroxy-3-methylglutaryl-CoA => acetoacetate + acetyl-CoA (EC 4.1.3.4)
   enzyme: hydroxymethylglutaryl-CoA lyase, encoded by HMGCL; evidence: experimental, PMID 8027038. Note: This enzyme plays a critical role in ketogenesis and L-leucine catabolism and when mutated has been identified as the cause of a potentially lethal (20%) and rare (1/100k) autosomal recessive disorder, 3-hydroxy-3-methylglutaric aciduria [PMID 8440722]. The onset of an acute phase of the disease usually occurs in the first year post-natal, and frequently depends upon external factors such as fasting or acute illness [PMID 15164951]. 3-hydroxy-3-methylglutaric aciduria has been most frequently detected in people from Saudia Arabia and the Iberian peninsula with G122A and G109A mutations observed in 87% and 94% respectively [PMID 17692550]. The crystal structure of the enzyme has been solved as an active homodimer in a (βα)8-barrel structure with bound obligate divalent cation and the dicarboxylic acid 3-hydroxyglutarate--the hydrolysis product of the competitive inhibitor 3-hydroxyglutaryl-CoA which is required for crystallization of the human protein [PMID 16330550]. This structure has elucidated the functional relevance of several human mutations such as H233R, R41Q, D42H and D204N, which are required for active site function or enzyme stability. All clinically identified missense mutations cause a >95% decrease in enzyme activity, indicating that the disease appears in only very severe genotypes [PMID 19177531] Hydroxymethylglutaryl-CoA lyase degrades HMG-CoA to acetoacetate and acetyl-CoA in a mixed aldol-Claisen ester cleavage by a mechanism that is analogous to the reverse of citrate synthase [PMID 8798725]. Together with HMG-CoA synthase HMG-CoA lyase catalyzes the simple hydrolysis of acetoacetyl-CoA to acetoacetate in an indirect pathway that suggests an as yet unknown regulatory process. Two isoforms of HMG-CoA lyase which exhibit differential localization in mitochondria or peroxisomes are produced from a single gene on chromosome 1 [PMID 8102917]. The 298-amino acid mitochondrial form contains a 27 amino acid leader sequence which is targeted to and cleaved off in the mitochondria matrix. The 325 amino acids preprotein is also active, exists as a dimer [PMID 12464283] and is targeted with a CKL C-terminal tripeptide to peroxisomes, where it has no known function [PMID 7527399].

Genes (12): BCKDHB, BCKDHA, DBT, DLD, MCCC2, MCCC1, AUH, HMGCL, BCAT1, BCAT2, HMGCLL1, IVD

Pathway name: L-leucine degradation

Identifier: LEU-DEG2-PWY
Pathway class: L-leucine Degradation
Expected taxonomic range: Eukaryota; Bacteria
Key reactions: 3-methylcrotonyl-CoA carboxylase
References: PMID 15078537, 13892210, 20490788, 6304077, 4150714, 773366, 10601206, 6773935

Summary (from the reference record of this pathway):
L-leucine is one of the three main branched chain amino acids (BCAAs), along with L-isoleucine and L-valine. The catabolic pathways of the BCAAs can be divided into two sequential series of reactions, referred to as the common pathway and the distal pathway.

The common pathway includes the enzymes branched-chain-amino-acid aminotransferase, branched-chain α-keto acid dehydrogenase complex, and 2-methylacyl-CoA dehydrogenase. These three enzymes catalyze the conversion of all three BCAAs to their respective acyl-CoA derivatives (methylacrylyl-CoA, 3-methylcrotonyl-CoA, and (E)-2-methylcrotonoyl-CoA for L-valine, L-leucine, and L-isoleucine, respectively), though the intermediates formed by these enzymes are different for the different amino acids. The distal parts of the pathways are completely different for the three BCAAs, and comprise enzymes specific for each amino acid [PMID 773366].

This Leucine degradation pathway is wide spread, and is found in microorganisms, higher plants, and animals, including mammals.

The catabolism of L-leucine begins with its transamination to 4-methyl-2-oxopentanoate, followed by oxidative decarboxylation to isovaleryl-CoA. isovaleryl-CoA then undergoes a four-step process, involving dehydrogenation to 3-methylcrotonyl-CoA, carboxylation to 3-methylglutaconyl-CoA, hydration to (S)-3-hydroxy-3-methylglutaryl-CoA, and finally a thioester hydrolysis forming acetyl-CoA and acetoacetate [PMID 4150714]. Leucine degradation is different from the degradation of the other branched-chain amino acids, in that it includes a carboxylation step. The CO2 fixing enzyme, methylcrotonyl-CoA carboxylase, requires a biotin cofactor.

In adipocytes, unlike other tissues, leucine is a significant precursor for fatty acid and sterol biosynthesis, especially in the presence of glucose [PMID 13892210]. Furthermore, leucine apparently serves as a source of nitrogen for synthesis of L-glutamine and, to lesser extents, L-glutamate and L-alanine, which are released by adipocytes [PMID 6773935] and can serve as substrates for gluconeogenesis in liver and kidney [PMID 6304077].

It should be mentioned that alternative leucine degradation pathways exist. In one such pathway, documented in Clostridium sporogenes, leucine is degraded to isobutanoate and acetate via (3R)-β-leucine (see L-leucine degradation II). Additional pathways which are currently not characterized very well include the conversion of leucine to acetone by members of the Vibrio family [PMID 10601206], and the catabolism of leucine to branched-chain fatty acids in Staphylococcus xylosus [PMID 15078537].

A portion of this leucine degradation pathway also participates in the final phase of the acyclic terpene utilization pathway, beginning at 3-methylcrotonyl-CoA as shown in the pathway link from cis-genanyl-CoA degradation. The acyclic terpene utilization pathway includes pathways citronellol degradation, cis-genanyl-CoA degradation and this pathway, with its associated pathway link to acetoacetate degradation (to acetyl CoA). In species of Pseudomonas the enzymes of L-leucine/isovalerate utilization are encoded in the liuRABCDE gene cluster (reviewed in [PMID 20490788]).
